acetylthiocholine iodide
Cavia porcellus, Comparative Toxicogenomics Database, MeSH C543539

Interactions in context:
- ACHE protein results in increased metabolism of acetylthiocholine iodide (PMID 22230262)
